Cnnm4 (MGI:MGI:2151060)
Organism: Mus musculus
Type: Gene Ontology causal activity model

Annotated activities:
- Cnnm4 has magnesium ion transmembrane transporter activity [direct assay: PMID 24339795]
- Cnnm4 acts causally upstream of or within magnesium ion transport (occurs in large intestine) [mutant phenotype: PMID 24339795]
- Cnnm4 acts causally upstream of or within enamel mineralization [mutant phenotype: PMID 24339795]
- Cnnm4 acts causally upstream of or within magnesium ion homeostasis [mutant phenotype: PMID 24339795]
- Cnnm4 has sodium ion transmembrane transporter activity [direct assay: PMID 24339795]
Other statements:
- Cnnm4 (located in basolateral plasma membrane (part of ameloblast)) [direct assay: PMID 24339795]
- Cnnm4 (located in basolateral plasma membrane (part of colon epithelial cell)) [direct assay: PMID 24339795]